Organism: Natronomonas pharaonis (strain ATCC 35678 / DSM 2160 / CIP 103997 / JCM 8858 / NBRC 14720 / NCIMB 2260 / Gabara) (Halobacterium pharaonis)

Member: Thiamine thiazole synthase, gene thi4 (NP_5174A), UniProt Q3IMI0, EC 2.4.2.60
  [ADP-thiazole synthase]-L-cysteine + glycine + NAD(+) = [ADP-thiazole synthase]-dehydroalanine + ADP-5-ethyl-4-methylthiazole-2-carboxylate + nicotinamide + 3 H2O + 2 H(+) [RHEA:55708]
  Cofactors: Fe(2+)
  Evidence for the pathway: by sequence model
Member: Phosphomethylpyrimidine synthase, gene thiC (NP_2210A), UniProt Q3IRP7, EC 4.1.99.17
  5-amino-1-(5-phospho-beta-D-ribosyl)imidazole + S-adenosyl-L-methionine = 4-amino-2-methyl-5-(phosphooxymethyl)pyrimidine + CO + 5'-deoxyadenosine + formate + L-methionine + 3 H(+) [RHEA:24840]
  Cofactors: [4Fe-4S] cluster
  Evidence for the pathway: by sequence model

Sub-pathway: 4-methyl-5-(2-phosphoethyl)-thiazole from 5-(2-hydroxyethyl)-4-methylthiazole
Step 1 of 1: Hydroxyethylthiazole kinase, gene thiM (NP_4052A), UniProt Q3IP35, EC 2.7.1.50
  5-(2-hydroxyethyl)-4-methylthiazole + ATP = 4-methyl-5-(2-phosphooxyethyl)-thiazole + ADP + H(+) [RHEA:24212]
  Cofactors: Mg(2+)
  Evidence for the pathway: by sequence model

Sub-pathway: thiamine phosphate from 4-amino-2-methyl-5-diphosphomethylpyrimidine and 4-methyl-5-(2-phosphoethyl)-thiazole
Step 1 of 1: Thiamine-phosphate synthase, gene thiE (NP_4054A), UniProt Q3IP34, EC 2.5.1.3
  2-[(2R,5Z)-2-carboxy-4-methylthiazol-5(2H)-ylidene]ethyl phosphate + 4-amino-2-methyl-5-(diphosphooxymethyl)pyrimidine + 2 H(+) = thiamine phosphate + CO2 + diphosphate [RHEA:47844]
  2-(2-carboxy-4-methylthiazol-5-yl)ethyl phosphate + 4-amino-2-methyl-5-(diphosphooxymethyl)pyrimidine + 2 H(+) = thiamine phosphate + CO2 + diphosphate [RHEA:47848]
  4-methyl-5-(2-phosphooxyethyl)-thiazole + 4-amino-2-methyl-5-(diphosphooxymethyl)pyrimidine + H(+) = thiamine phosphate + diphosphate [RHEA:22328]
  Cofactors: Mg(2+)
  Evidence for the pathway: by sequence model

Pathway: thiamine diphosphate biosynthesis (cofactor biosynthesis) in Natronomonas pharaonis (strain ATCC 35678 / DSM 2160 / CIP 103997 / JCM 8858 / NBRC 14720 / NCIMB 2260 / Gabara) (Halobacterium pharaonis).
